23S rRNA (adenine(2503)-C(2))-methyltransferase
Rhea reaction RHEA:42916 (part 3 of 3)

- Pseudomonas syringae pv. syringae (strain B728a): rlmN, Dual-specificity RNA methyltransferase RlmN (Q4ZX26; by sequence model)
- Pseudomonas syringae pv. tomato (strain ATCC BAA-871 / DC3000): rlmN, Dual-specificity RNA methyltransferase RlmN (Q886Z3; by sequence model)
- Pseudothermotoga lettingae (strain ATCC BAA-301 / DSM 14385 / NBRC 107922 / TMO) (Thermotoga lettingae): rlmN, Probable dual-specificity RNA methyltransferase RlmN (A8F8C2; by sequence model)
- Psychrobacter arcticus (strain DSM 17307 / VKM B-2377 / 273-4): rlmN, Dual-specificity RNA methyltransferase RlmN (Q4FTX0; by sequence model)
- Psychrobacter cryohalolentis (strain ATCC BAA-1226 / DSM 17306 / VKM B-2378 / K5): rlmN, Dual-specificity RNA methyltransferase RlmN (Q1QD22; by sequence model)
- Psychrobacter sp. (strain PRwf-1): rlmN, Dual-specificity RNA methyltransferase RlmN (A5WGQ4; by sequence model)
- Psychromonas ingrahamii (strain DSM 17664 / CCUG 51855 / 37): rlmN, Dual-specificity RNA methyltransferase RlmN (A1SU36; by sequence model)
- Ralstonia nicotianae (strain ATCC BAA-1114 / GMI1000) (Ralstonia solanacearum): rlmN, Dual-specificity RNA methyltransferase RlmN (Q8Y032; by sequence model)
- Ralstonia pickettii (strain 12J): rlmN, Dual-specificity RNA methyltransferase RlmN (B2U9U6; by sequence model)
- Rhizobium etli (strain ATCC 51251 / DSM 11541 / JCM 21823 / NBRC 15573 / CFN 42): rlmN, Dual-specificity RNA methyltransferase RlmN (Q2K3B1; by sequence model)
- Rhizobium etli (strain CIAT 652): rlmN, Dual-specificity RNA methyltransferase RlmN (B3PQY8; by sequence model)
- Rhizobium johnstonii (strain DSM 114642 / LMG 32736 / 3841) (Rhizobium leguminosarum bv. viciae): rlmN, Dual-specificity RNA methyltransferase RlmN (Q1MAN2; by sequence model)
- Rhizobium leguminosarum bv. trifolii (strain WSM2304): rlmN, Dual-specificity RNA methyltransferase RlmN (B5ZTF1; by sequence model)
- Rhizobium meliloti (strain 1021) (Ensifer meliloti) (Sinorhizobium meliloti): rlmN, Dual-specificity RNA methyltransferase RlmN (Q92L68; by sequence model)
- Rhizobium rhizogenes (strain K84 / ATCC BAA-868) (Agrobacterium radiobacter): rlmN, Dual-specificity RNA methyltransferase RlmN (B9JCI9; by sequence model)
- Rhizorhabdus wittichii (strain DSM 6014 / CCUG 31198 / JCM 15750 / NBRC 105917 / EY 4224 / RW1) (Sphingomonas wittichii): rlmN, Dual-specificity RNA methyltransferase RlmN (A5VAJ8; by sequence model)
- Rhodococcus erythropolis (strain PR4 / NBRC 100887): rlmN, Probable dual-specificity RNA methyltransferase RlmN (C0ZY23; by sequence model)
- Rhodococcus jostii (strain RHA1): rlmN, Probable dual-specificity RNA methyltransferase RlmN (Q0S277; by sequence model)
- Rhodococcus opacus (strain B4): rlmN, Probable dual-specificity RNA methyltransferase RlmN (C1B2V0; by sequence model)
- Rhodopirellula baltica (strain DSM 10527 / NCIMB 13988 / SH1): rlmN, Probable dual-specificity RNA methyltransferase RlmN (Q7UHU7; by sequence model)
- Rhodopseudomonas palustris (strain ATCC BAA-98 / CGA009): rlmN, Dual-specificity RNA methyltransferase RlmN (Q6NCS3; by sequence model)
- Rhodopseudomonas palustris (strain BisA53): rlmN, Dual-specificity RNA methyltransferase RlmN (Q07VN5; by sequence model)
- Rhodopseudomonas palustris (strain BisB18): rlmN, Dual-specificity RNA methyltransferase RlmN (Q21DC2; by sequence model)
- Rhodopseudomonas palustris (strain BisB5): rlmN, Dual-specificity RNA methyltransferase RlmN (Q13D92; by sequence model)
- Rhodopseudomonas palustris (strain HaA2): rlmN, Dual-specificity RNA methyltransferase RlmN (Q2J405; by sequence model)
- Rhodopseudomonas palustris (strain TIE-1): rlmN, Dual-specificity RNA methyltransferase RlmN (B3Q9D7; by sequence model)
- Rhodospirillum rubrum (strain ATCC 11170 / ATH 1.1.1 / DSM 467 / LMG 4362 / NCIMB 8255 / S1): rlmN, Dual-specificity RNA methyltransferase RlmN (Q2RP22; by sequence model)
- Rippkaea orientalis (strain PCC 8801 / RF-1) (Cyanothece sp. (strain PCC 8801)): rlmN, Probable dual-specificity RNA methyltransferase RlmN (B7K4N4; by sequence model)
- Roseiflexus castenholzii (strain DSM 13941 / HLO8): rlmN, Probable dual-specificity RNA methyltransferase RlmN (A7NPY6; by sequence model)
- Roseiflexus sp. (strain RS-1): rlmN, Probable dual-specificity RNA methyltransferase RlmN (A5UT23; by sequence model)
- Roseobacter denitrificans (strain ATCC 33942 / OCh 114) (Erythrobacter sp. (strain OCh 114)) (Roseobacter denitrificans): rlmN, Dual-specificity RNA methyltransferase RlmN (Q16DM2; by sequence model)
- Rubrobacter xylanophilus (strain DSM 9941 / JCM 11954 / NBRC 16129 / PRD-1): rlmN, Probable dual-specificity RNA methyltransferase RlmN (Q1AYW0; by sequence model)
- Ruegeria pomeroyi (strain ATCC 700808 / DSM 15171 / DSS-3) (Silicibacter pomeroyi): rlmN, Dual-specificity RNA methyltransferase RlmN (Q5LN66; by sequence model)
- Ruegeria sp. (strain TM1040) (Silicibacter sp.): rlmN, Dual-specificity RNA methyltransferase RlmN (Q1GC70; by sequence model)
- Ruminiclostridium cellulolyticum (strain ATCC 35319 / DSM 5812 / JCM 6584 / H10) (Clostridium cellulolyticum): rlmN, Probable dual-specificity RNA methyltransferase RlmN (B8I259; by sequence model)
- Ruthia magnifica subsp. Calyptogena magnifica: rlmN, Dual-specificity RNA methyltransferase RlmN (A1AW44; by sequence model)
- Saccharophagus degradans (strain 2-40 / ATCC 43961 / DSM 17024): rlmN, Dual-specificity RNA methyltransferase RlmN (Q21KT6; by sequence model)
- Saccharopolyspora erythraea (strain ATCC 11635 / DSM 40517 / JCM 4748 / NBRC 13426 / NCIMB 8594 / NRRL 2338): rlmN, Probable dual-specificity RNA methyltransferase RlmN (A4FMC5; by sequence model)
- Salinibacter ruber (strain DSM 13855 / M31): rlmN, Probable dual-specificity RNA methyltransferase RlmN (Q2S0P9; by sequence model)
- Salinispora arenicola (strain CNS-205): rlmN, Probable dual-specificity RNA methyltransferase RlmN (A8M6B6; by sequence model)
- Salinispora tropica (strain ATCC BAA-916 / DSM 44818 / JCM 13857 / NBRC 105044 / CNB-440): rlmN, Probable dual-specificity RNA methyltransferase RlmN (A4X4J7; by sequence model)
- Salmonella agona (strain SL483): rlmN, Dual-specificity RNA methyltransferase RlmN (B5F1A0; by sequence model)
- Salmonella arizonae (strain ATCC BAA-731 / CDC346-86 / RSK2980): rlmN, Dual-specificity RNA methyltransferase RlmN (A9MHL3; by sequence model)
- Salmonella choleraesuis (strain SC-B67): rlmN, Dual-specificity RNA methyltransferase RlmN (Q57LI4; by sequence model)
- Salmonella dublin (strain CT_02021853): rlmN, Dual-specificity RNA methyltransferase RlmN (B5FR66; by sequence model)
- Salmonella enteritidis PT4 (strain P125109): rlmN, Dual-specificity RNA methyltransferase RlmN (B5R584; by sequence model)
- Salmonella gallinarum (strain 287/91 / NCTC 13346): rlmN, Dual-specificity RNA methyltransferase RlmN (B5RCZ4; by sequence model)
- Salmonella heidelberg (strain SL476): rlmN, Dual-specificity RNA methyltransferase RlmN (B4TD95; by sequence model)
- Salmonella newport (strain SL254): rlmN, Dual-specificity RNA methyltransferase RlmN (B4T0Q1; by sequence model)
- Salmonella paratyphi A (strain AKU_12601): rlmN, Dual-specificity RNA methyltransferase RlmN (B5BAY3; by sequence model)
- Salmonella paratyphi A (strain ATCC 9150 / SARB42): rlmN, Dual-specificity RNA methyltransferase RlmN (Q5PNI4; by sequence model)
- Salmonella paratyphi B (strain ATCC BAA-1250 / SPB7): rlmN, Dual-specificity RNA methyltransferase RlmN (A9N1Z8; by sequence model)
- Salmonella paratyphi C (strain RKS4594): rlmN, Dual-specificity RNA methyltransferase RlmN (C0PYM8; by sequence model)
- Salmonella schwarzengrund (strain CVM19633): rlmN, Dual-specificity RNA methyltransferase RlmN (B4TR97; by sequence model)
- Salmonella typhi: rlmN, Dual-specificity RNA methyltransferase RlmN (Q8Z4P2; by sequence model)
- Salmonella typhimurium (strain LT2 / SGSC1412 / ATCC 700720): rlmN, Dual-specificity RNA methyltransferase RlmN (Q8ZN52; by sequence model)
- Serratia proteamaculans (strain 568): rlmN, Dual-specificity RNA methyltransferase RlmN (A8GHW8; by sequence model)
- Shewanella amazonensis (strain ATCC BAA-1098 / SB2B): rlmN, Dual-specificity RNA methyltransferase RlmN (A1S866; by sequence model)
- Shewanella baltica (strain OS155 / ATCC BAA-1091): rlmN, Dual-specificity RNA methyltransferase RlmN (A3D6W2; by sequence model)
- Shewanella baltica (strain OS185): rlmN, Dual-specificity RNA methyltransferase RlmN (A6WQQ0; by sequence model)
- Shewanella baltica (strain OS195): rlmN, Dual-specificity RNA methyltransferase RlmN (A9KXL1; by sequence model)
- Shewanella baltica (strain OS223): rlmN, Dual-specificity RNA methyltransferase RlmN (B8E9S4; by sequence model)
- Shewanella denitrificans (strain OS217 / ATCC BAA-1090 / DSM 15013): rlmN, Dual-specificity RNA methyltransferase RlmN (Q12PT7; by sequence model)
- Shewanella frigidimarina (strain NCIMB 400): rlmN, Dual-specificity RNA methyltransferase RlmN (Q085U9; by sequence model)
- Shewanella halifaxensis (strain HAW-EB4): rlmN, Dual-specificity RNA methyltransferase RlmN (B0TLI1; by sequence model)
- Shewanella loihica (strain ATCC BAA-1088 / PV-4): rlmN, Dual-specificity RNA methyltransferase RlmN (A3QCF9; by sequence model)
- Shewanella oneidensis (strain ATCC 700550 / JCM 31522 / CIP 106686 / LMG 19005 / NCIMB 14063 / MR-1): rlmN, Dual-specificity RNA methyltransferase RlmN (Q8EC29; by sequence model)
- Shewanella pealeana (strain ATCC 700345 / ANG-SQ1): rlmN, Dual-specificity RNA methyltransferase RlmN (A8H242; by sequence model)
- Shewanella putrefaciens (strain CN-32 / ATCC BAA-453): rlmN, Dual-specificity RNA methyltransferase RlmN (A4Y8U3; by sequence model)
- Shewanella sediminis (strain HAW-EB3): rlmN, Dual-specificity RNA methyltransferase RlmN (A8FT67; by sequence model)
- Shewanella sp. (strain ANA-3): rlmN, Dual-specificity RNA methyltransferase RlmN (A0KUJ2; by sequence model)
- Shewanella sp. (strain MR-4): rlmN, Dual-specificity RNA methyltransferase RlmN (Q0HKW2; by sequence model)
- Shewanella sp. (strain MR-7): rlmN, Dual-specificity RNA methyltransferase RlmN (Q0HX60; by sequence model)
- Shewanella sp. (strain W3-18-1): rlmN, Dual-specificity RNA methyltransferase RlmN (A1RHQ0; by sequence model)
- Shewanella woodyi (strain ATCC 51908 / MS32): rlmN, Dual-specificity RNA methyltransferase RlmN (B1KKI9; by sequence model)
- Shigella boydii serotype 18 (strain CDC 3083-94 / BS512): rlmN, Dual-specificity RNA methyltransferase RlmN (B2TXU2; by sequence model)
- Shigella boydii serotype 4 (strain Sb227): rlmN, Dual-specificity RNA methyltransferase RlmN (Q31XX3; by sequence model)
- Shigella dysenteriae serotype 1 (strain Sd197): rlmN, Dual-specificity RNA methyltransferase RlmN (Q32D45; by sequence model)
- Shigella flexneri: rlmN, Dual-specificity RNA methyltransferase RlmN (Q83K42; by sequence model)
- Shigella flexneri serotype 5b (strain 8401): rlmN, Dual-specificity RNA methyltransferase RlmN (Q0T202; by sequence model)
- Shigella sonnei (strain Ss046): rlmN, Dual-specificity RNA methyltransferase RlmN (Q3YZ35; by sequence model)
- Shouchella clausii (strain KSM-K16) (Alkalihalobacillus clausii): rlmN, Probable dual-specificity RNA methyltransferase RlmN (Q5WKB6; by sequence model)
- Sinorhizobium fredii (strain NBRC 101917 / NGR234): rlmN, Dual-specificity RNA methyltransferase RlmN (C3MAJ1; by sequence model)
- Sinorhizobium medicae (strain WSM419) (Ensifer medicae): rlmN, Dual-specificity RNA methyltransferase RlmN (A6UE14; by sequence model)
- Sodalis glossinidius (strain morsitans): rlmN, Dual-specificity RNA methyltransferase RlmN (Q2NS37; by sequence model)
- Solibacter usitatus (strain Ellin6076): rlmN, Probable dual-specificity RNA methyltransferase RlmN (Q01QF9; by sequence model)
- Solidesulfovibrio magneticus (strain ATCC 700980 / DSM 13731 / RS-1) (Desulfovibrio magneticus): rlmN, Dual-specificity RNA methyltransferase RlmN (C4XTP4; by sequence model)
- Sorangium cellulosum (strain So ce56) (Polyangium cellulosum (strain So ce56)): rlmN, Dual-specificity RNA methyltransferase RlmN (A9FFJ6; by sequence model)
- Sphingopyxis alaskensis (strain DSM 13593 / LMG 18877 / RB2256) (Sphingomonas alaskensis): rlmN, Dual-specificity RNA methyltransferase RlmN (Q1GV98; by sequence model)
- Spiroplasma citri: rlmN, Probable dual-specificity RNA methyltransferase RlmN (Q6XK03; by sequence model)
- Staphylococcus aureus (strain COL): rlmN, Probable dual-specificity RNA methyltransferase RlmN (Q5HGL4; by sequence model)
- Staphylococcus aureus (strain JH1): rlmN, Probable dual-specificity RNA methyltransferase RlmN (A6U137; by sequence model)
- Staphylococcus aureus (strain JH9): rlmN, Probable dual-specificity RNA methyltransferase RlmN (A5ISA3; by sequence model)
- Staphylococcus aureus (strain MRSA252): rlmN, Probable dual-specificity RNA methyltransferase RlmN (Q6GHL7; by sequence model)
- Staphylococcus aureus (strain MSSA476): rlmN, Probable dual-specificity RNA methyltransferase RlmN (Q6G9Z5; by sequence model)
- Staphylococcus aureus (strain MW2): rlmN, Probable dual-specificity RNA methyltransferase RlmN (Q8NX16; by sequence model)
- Staphylococcus aureus (strain Mu3 / ATCC 700698): rlmN, Probable dual-specificity RNA methyltransferase RlmN (A7X1H8; by sequence model)
- Staphylococcus aureus (strain Mu50 / ATCC 700699): rlmN, Probable dual-specificity RNA methyltransferase RlmN (Q99UQ0; by sequence model)
- Staphylococcus aureus (strain N315): rlmN, Probable dual-specificity RNA methyltransferase RlmN (Q7A600; by sequence model)
- Staphylococcus aureus (strain NCTC 8325 / PS 47): rlmN, Probable dual-specificity RNA methyltransferase RlmN (Q2FZ66; by sequence model)
- Staphylococcus aureus (strain USA300 / TCH1516): rlmN, Probable dual-specificity RNA methyltransferase RlmN (A8Z3Q4; by sequence model)
- Staphylococcus aureus (strain USA300): rlmN, Probable dual-specificity RNA methyltransferase RlmN (Q2FHM0; by sequence model)
- Staphylococcus aureus (strain bovine RF122 / ET3-1): rlmN, Probable dual-specificity RNA methyltransferase RlmN (Q2YXJ8; by sequence model)
- Staphylococcus carnosus (strain TM300): rlmN, Probable dual-specificity RNA methyltransferase RlmN (B9DPM7; by sequence model)
- Staphylococcus epidermidis (strain ATCC 12228 / FDA PCI 1200): rlmN, Probable dual-specificity RNA methyltransferase RlmN (Q8CSW0; by sequence model)
- Staphylococcus epidermidis (strain ATCC 35984 / DSM 28319 / BCRC 17069 / CCUG 31568 / BM 3577 / RP62A): rlmN, Probable dual-specificity RNA methyltransferase RlmN (Q5HPX3; by sequence model)
- Staphylococcus haemolyticus (strain JCSC1435): rlmN, Probable dual-specificity RNA methyltransferase RlmN (Q4L5R9; by sequence model)
- Staphylococcus saprophyticus subsp. saprophyticus (strain ATCC 15305 / DSM 20229 / NCIMB 8711 / NCTC 7292 / S-41): rlmN, Probable dual-specificity RNA methyltransferase RlmN (Q49WZ9; by sequence model)
- Stenotrophomonas maltophilia (strain K279a): rlmN, Dual-specificity RNA methyltransferase RlmN (B2FNQ6; by sequence model)
- Stenotrophomonas maltophilia (strain R551-3): rlmN, Dual-specificity RNA methyltransferase RlmN (B4SSW3; by sequence model)
- Streptococcus agalactiae serotype III (strain NEM316): rlmN, Probable dual-specificity RNA methyltransferase RlmN (Q8E6Q7; by sequence model)
- Streptococcus agalactiae serotype Ia (strain ATCC 27591 / A909 / CDC SS700): rlmN, Probable dual-specificity RNA methyltransferase RlmN (Q3K2R2; by sequence model)
- Streptococcus agalactiae serotype V (strain ATCC BAA-611 / 2603 V/R): rlmN, Probable dual-specificity RNA methyltransferase RlmN (Q8E1A3; by sequence model)
- Streptococcus equi subsp. equi (strain 4047): rlmN, Probable dual-specificity RNA methyltransferase RlmN (C0MBZ4; by sequence model)
- Streptococcus equi subsp. zooepidemicus (strain H70): rlmN, Probable dual-specificity RNA methyltransferase RlmN (C0MD67; by sequence model)
- Streptococcus equi subsp. zooepidemicus (strain MGCS10565): rlmN, Probable dual-specificity RNA methyltransferase RlmN (B4U1T1; by sequence model)
- Streptococcus gordonii (strain Challis / ATCC 35105 / BCRC 15272 / CH1 / DL1 / V288): rlmN, Probable dual-specificity RNA methyltransferase RlmN (A8AVZ7; by sequence model)
- Streptococcus mutans serotype c (strain ATCC 700610 / UA159): rlmN, Probable dual-specificity RNA methyltransferase RlmN (Q8DVG8; by sequence model)
- Streptococcus pneumoniae (strain 70585): rlmN, Probable dual-specificity RNA methyltransferase RlmN (C1C6B0; by sequence model)
- Streptococcus pneumoniae (strain ATCC BAA-255 / R6): rlmN, Probable dual-specificity RNA methyltransferase RlmN (Q8DQG7; by sequence model)
- Streptococcus pneumoniae (strain CGSP14): rlmN, Putative dual-specificity RNA methyltransferase RlmN (B2INF0; by sequence model)
- Streptococcus pneumoniae (strain Hungary19A-6): rlmN, Probable dual-specificity RNA methyltransferase RlmN (B1IAU3; by sequence model)
- Streptococcus pneumoniae (strain P1031): rlmN, Probable dual-specificity RNA methyltransferase RlmN (C1CJL5; by sequence model)
- Streptococcus pneumoniae serotype 19F (strain G54): rlmN, Probable dual-specificity RNA methyltransferase RlmN (B5E369; by sequence model)
- Streptococcus pneumoniae serotype 2 (strain D39 / NCTC 7466): rlmN, Probable dual-specificity RNA methyltransferase RlmN (Q04LD5; by sequence model)
- Streptococcus pneumoniae serotype 4 (strain ATCC BAA-334 / TIGR4): rlmN, Probable dual-specificity RNA methyltransferase RlmN (Q97RN5; by sequence model)
- Streptococcus pyogenes serotype M1: rlmN, Probable dual-specificity RNA methyltransferase RlmN (Q99YU5; by sequence model)
- Streptococcus pyogenes serotype M12 (strain MGAS2096): rlmN, Probable dual-specificity RNA methyltransferase RlmN (Q1JAS5; by sequence model)
- Streptococcus pyogenes serotype M12 (strain MGAS9429): rlmN, Probable dual-specificity RNA methyltransferase RlmN (Q1JKX6; by sequence model)
- Streptococcus pyogenes serotype M18 (strain MGAS8232): rlmN, Probable dual-specificity RNA methyltransferase RlmN (Q8P058; by sequence model)
- Streptococcus pyogenes serotype M2 (strain MGAS10270): rlmN, Probable dual-specificity RNA methyltransferase RlmN (Q1JG02; by sequence model)
- Streptococcus pyogenes serotype M28 (strain MGAS6180): rlmN, Probable dual-specificity RNA methyltransferase RlmN (Q48SK0; by sequence model)
- Streptococcus pyogenes serotype M3 (strain ATCC BAA-595 / MGAS315): rlmN, Probable dual-specificity RNA methyltransferase RlmN (P0DF10; by sequence model)
- Streptococcus pyogenes serotype M3 (strain SSI-1): rlmN, Probable dual-specificity RNA methyltransferase RlmN (P0DF11; by sequence model)
- Streptococcus pyogenes serotype M4 (strain MGAS10750): rlmN, Probable dual-specificity RNA methyltransferase RlmN (Q1J5R7; by sequence model)
- Streptococcus pyogenes serotype M49 (strain NZ131): rlmN, Probable dual-specificity RNA methyltransferase RlmN (B5XMB1; by sequence model)
- Streptococcus pyogenes serotype M5 (strain Manfredo): rlmN, Probable dual-specificity RNA methyltransferase RlmN (A2RDK1; by sequence model)
- Streptococcus pyogenes serotype M6 (strain ATCC BAA-946 / MGAS10394): rlmN, Probable dual-specificity RNA methyltransferase RlmN (Q5XAZ6; by sequence model)
- Streptococcus sanguinis (strain SK36): rlmN, Probable dual-specificity RNA methyltransferase RlmN (A3CLL3; by sequence model)
- Streptococcus suis (strain 98HAH33): rlmN, Probable dual-specificity RNA methyltransferase RlmN (A4W3A5; by sequence model)
- Streptococcus thermophilus (strain ATCC BAA-250 / LMG 18311): rlmN, Probable dual-specificity RNA methyltransferase RlmN (Q5M2V3; by sequence model)
- Streptococcus thermophilus (strain ATCC BAA-491 / LMD-9): rlmN, Probable dual-specificity RNA methyltransferase RlmN (Q03J17; by sequence model)
- Streptococcus thermophilus (strain CNRZ 1066): rlmN, Probable dual-specificity RNA methyltransferase RlmN (Q5LY98; by sequence model)
- Streptococcus uberis (strain ATCC BAA-854 / 0140J): rlmN, Probable dual-specificity RNA methyltransferase RlmN (B9DUW7; by sequence model)
- Streptomyces avermitilis (strain ATCC 31267 / DSM 46492 / JCM 5070 / NBRC 14893 / NCIMB 12804 / NRRL 8165 / MA-4680): rlmN, Probable dual-specificity RNA methyltransferase RlmN (Q82JY3; by sequence model)
- Streptomyces coelicolor (strain ATCC BAA-471 / A3(2) / M145): rlmN, Probable dual-specificity RNA methyltransferase RlmN (O86754; by sequence model)
- Streptomyces griseus subsp. griseus (strain JCM 4626 / CBS 651.72 / NBRC 13350 / KCC S-0626 / ISP 5235): rlmN, Probable dual-specificity RNA methyltransferase RlmN (B1VYT2; by sequence model)
- Stutzerimonas stutzeri (strain A1501) (Pseudomonas stutzeri): rlmN, Dual-specificity RNA methyltransferase RlmN (A4VNX4; by sequence model)
- Sulfurimonas denitrificans (strain ATCC 33889 / DSM 1251) (Thiomicrospira denitrificans (strain ATCC 33889 / DSM 1251)): rlmN, Dual-specificity RNA methyltransferase RlmN (Q30NR4; by sequence model)
- Sulfurovum sp. (strain NBC37-1): rlmN, Dual-specificity RNA methyltransferase RlmN (A6QCU6; by sequence model)
- Symbiobacterium thermophilum (strain DSM 24528 / JCM 14929 / IAM 14863 / T): rlmN, Probable dual-specificity RNA methyltransferase RlmN (Q67PQ7; by sequence model)
- Synechococcus elongatus (strain ATCC 33912 / PCC 7942 / FACHB-805) (Anacystis nidulans R2): rlmN, Probable dual-specificity RNA methyltransferase RlmN (Q31MD1; by sequence model)
- Synechococcus sp. (strain ATCC 27144 / PCC 6301 / SAUG 1402/1) (Anacystis nidulans): rlmN, Probable dual-specificity RNA methyltransferase RlmN (Q5MZJ6; by sequence model)
- Synechococcus sp. (strain CC9311): rlmN, Probable dual-specificity RNA methyltransferase RlmN (Q0I7M1; by sequence model)
- Synechococcus sp. (strain CC9605): rlmN, Probable dual-specificity RNA methyltransferase RlmN (Q3AHX9; by sequence model)
- Synechococcus sp. (strain CC9902): rlmN, Probable dual-specificity RNA methyltransferase RlmN (Q3AZA0; by sequence model)
- Synechococcus sp. (strain JA-2-3B'a(2-13)) (Cyanobacteria bacterium Yellowstone B-Prime): rlmN, Probable dual-specificity RNA methyltransferase RlmN (Q2JMN2; by sequence model)
- Synechococcus sp. (strain JA-3-3Ab) (Cyanobacteria bacterium Yellowstone A-Prime): rlmN, Probable dual-specificity RNA methyltransferase RlmN (Q2JRQ8; by sequence model)
- Synechococcus sp. (strain RCC307): rlmN, Probable dual-specificity RNA methyltransferase RlmN (A5GVE8; by sequence model)
- Synechococcus sp. (strain WH7803): rlmN, Probable dual-specificity RNA methyltransferase RlmN (A5GNG9; by sequence model)
- Synechocystis sp. (strain ATCC 27184 / PCC 6803 / Kazusa): rlmN, Probable dual-specificity RNA methyltransferase RlmN (Q55880; by sequence model)
- Syntrophobacter fumaroxidans (strain DSM 10017 / MPOB): rlmN, Dual-specificity RNA methyltransferase RlmN (A0LQM1; by sequence model)
- Syntrophomonas wolfei subsp. wolfei (strain DSM 2245B / Goettingen): rlmN, Probable dual-specificity RNA methyltransferase RlmN (Q0AXL8; by sequence model)
- Syntrophotalea carbinolica (strain DSM 2380 / NBRC 103641 / GraBd1) (Pelobacter carbinolicus): rlmN, Dual-specificity RNA methyltransferase RlmN (Q3A2Z4; by sequence model)
- Syntrophus aciditrophicus (strain SB): rlmN, Dual-specificity RNA methyltransferase RlmN (Q2LUM5; by sequence model)
- Thermoanaerobacter pseudethanolicus (strain ATCC 33223 / 39E) (Clostridium thermohydrosulfuricum): rlmN, Probable dual-specificity RNA methyltransferase RlmN (B0KA06; by sequence model)
- Thermoanaerobacter sp. (strain X514): rlmN, Probable dual-specificity RNA methyltransferase RlmN (B0K1Y9; by sequence model)
- Thermobifida fusca (strain YX): rlmN, Probable dual-specificity RNA methyltransferase RlmN (Q47S46; by sequence model)
- Thermosipho melanesiensis (strain DSM 12029 / CIP 104789 / BI429): rlmN, Probable dual-specificity RNA methyltransferase RlmN (A6LN47; by sequence model)
- Thermosynechococcus vestitus (strain NIES-2133 / IAM M-273 / BP-1): rlmN, Probable dual-specificity RNA methyltransferase RlmN (Q8DG98; by sequence model)
- Thermotoga maritima (strain ATCC 43589 / DSM 3109 / JCM 10099 / NBRC 100826 / MSB8): rlmN, Probable dual-specificity RNA methyltransferase RlmN (Q9X240; by sequence model)
- Thermotoga neapolitana (strain ATCC 49049 / DSM 4359 / NBRC 107923 / NS-E): rlmN, Probable dual-specificity RNA methyltransferase RlmN (B9K7Z6; by sequence model)
- Thermotoga petrophila (strain ATCC BAA-488 / DSM 13995 / JCM 10881 / RKU-1): rlmN, Probable dual-specificity RNA methyltransferase RlmN (A5ILF6; by sequence model)
- Thermotoga sp. (strain RQ2): rlmN, Probable dual-specificity RNA methyltransferase RlmN (B1LAW7; by sequence model)
- Thermus thermophilus (strain ATCC 27634 / DSM 579 / HB8): rlmN, Probable dual-specificity RNA methyltransferase RlmN (Q5SGZ3; by sequence model)
- Thermus thermophilus (strain ATCC BAA-163 / DSM 7039 / HB27): rlmN, Probable dual-specificity RNA methyltransferase RlmN (Q72HC1; by sequence model)
- Thiobacillus denitrificans (strain ATCC 25259 / T1): rlmN, Dual-specificity RNA methyltransferase RlmN (Q3SL73; by sequence model)
- Tolumonas auensis (strain DSM 9187 / NBRC 110442 / TA 4): rlmN, Dual-specificity RNA methyltransferase RlmN (C4LC34; by sequence model)
- Treponema denticola (strain ATCC 35405 / DSM 14222 / CIP 103919 / JCM 8153 / KCTC 15104): rlmN, Probable dual-specificity RNA methyltransferase RlmN (Q73KZ3; by sequence model)
- Treponema pallidum (strain DSM 117211 / Nichols): rlmN, Probable dual-specificity RNA methyltransferase RlmN (O83107; by sequence model)
- Treponema pallidum subsp. pallidum (strain SS14): rlmN, Probable dual-specificity RNA methyltransferase RlmN (B2S216; by sequence model)
- Trichodesmium erythraeum (strain IMS101): rlmN, Probable dual-specificity RNA methyltransferase RlmN (Q110I1; by sequence model)
- Trichormus variabilis (strain ATCC 29413 / PCC 7937) (Anabaena variabilis): rlmN, Probable dual-specificity RNA methyltransferase RlmN (Q3M9B9; by sequence model)
- Verminephrobacter eiseniae (strain EF01-2): rlmN, Dual-specificity RNA methyltransferase RlmN (A1WE19; by sequence model)
- Vesicomyosocius okutanii subsp. Calyptogena okutanii (strain HA): rlmN, Dual-specificity RNA methyltransferase RlmN (A5CX33; by sequence model)
- Vibrio atlanticus (strain LGP32) (Vibrio splendidus (strain Mel32)): rlmN, Dual-specificity RNA methyltransferase RlmN (B7VJT5; by sequence model)
- Vibrio campbellii (strain ATCC BAA-1116): rlmN, Dual-specificity RNA methyltransferase RlmN (A7MU39; by sequence model)
- Vibrio cholerae serotype O1 (strain ATCC 39315 / El Tor Inaba N16961): rlmN, Dual-specificity RNA methyltransferase RlmN (Q9KTX3; by sequence model)
- Vibrio cholerae serotype O1 (strain ATCC 39541 / Classical Ogawa 395 / O395): rlmN, Dual-specificity RNA methyltransferase RlmN (A5F3F8; by sequence model)
- Vibrio cholerae serotype O1 (strain M66-2): rlmN, Dual-specificity RNA methyltransferase RlmN (C3LT10; by sequence model)
- Vibrio parahaemolyticus serotype O3:K6 (strain RIMD 2210633): rlmN, Dual-specificity RNA methyltransferase RlmN (Q87S19; by sequence model)
- Vibrio vulnificus (strain CMCP6): rlmN, Dual-specificity RNA methyltransferase RlmN (Q8DEZ6; by sequence model)
- Vibrio vulnificus (strain YJ016): rlmN, Dual-specificity RNA methyltransferase RlmN (Q7MNF3; by sequence model)
- Wigglesworthia glossinidia brevipalpis: rlmN, Dual-specificity RNA methyltransferase RlmN (Q8D1Y5; by sequence model)
- Wolinella succinogenes (strain ATCC 29543 / DSM 1740 / CCUG 13145 / JCM 31913 / LMG 7466 / NCTC 11488 / FDC 602W) (Vibrio succinogenes): rlmN, Dual-specificity RNA methyltransferase RlmN (Q7MSW1; by sequence model)
- Xanthobacter versatilis: rlmN, Dual-specificity RNA methyltransferase RlmN (A7ICB3; by sequence model)
- Xanthomonas campestris pv. campestris (strain 8004): rlmN, Dual-specificity RNA methyltransferase RlmN (Q4UUL5; by sequence model)
- Xanthomonas campestris pv. campestris (strain ATCC 33913 / DSM 3586 / NCPPB 528 / LMG 568 / P 25): rlmN, Dual-specificity RNA methyltransferase RlmN (Q8P984; by sequence model)
- Xanthomonas campestris pv. campestris (strain B100): rlmN, Dual-specificity RNA methyltransferase RlmN (B0RT51; by sequence model)
- Xanthomonas citri pv. citri (strain 306): rlmN, Dual-specificity RNA methyltransferase RlmN (Q8PKZ1; by sequence model)
- Xanthomonas euvesicatoria pv. vesicatoria (strain 85-10) (Xanthomonas campestris pv. vesicatoria): rlmN, Dual-specificity RNA methyltransferase RlmN (Q3BTW5; by sequence model)
- Xanthomonas oryzae pv. oryzae (strain KACC10331 / KXO85): rlmN, Dual-specificity RNA methyltransferase RlmN (Q5GZT3; by sequence model)
- Xanthomonas oryzae pv. oryzae (strain MAFF 311018): rlmN, Dual-specificity RNA methyltransferase RlmN (Q2P2T0; by sequence model)
- Xanthomonas oryzae pv. oryzae (strain PXO99A): rlmN1, Dual-specificity RNA methyltransferase RlmN (B2SMB3; by sequence model)
- Xylella fastidiosa (strain 9a5c): rlmN, Dual-specificity RNA methyltransferase RlmN (Q9PG43; by sequence model)
- Xylella fastidiosa (strain M12): rlmN, Dual-specificity RNA methyltransferase RlmN (B0U494; by sequence model)
- Xylella fastidiosa (strain M23): rlmN, Dual-specificity RNA methyltransferase RlmN (B2I7V5; by sequence model)
- Xylella fastidiosa (strain Temecula1 / ATCC 700964): rlmN, Dual-specificity RNA methyltransferase RlmN (Q87B36; by sequence model)
- Yersinia enterocolitica serotype O:8 / biotype 1B (strain NCTC 13174 / 8081): rlmN, Dual-specificity RNA methyltransferase RlmN (A1JKR9; by sequence model)
- Yersinia pestis: rlmN, Dual-specificity RNA methyltransferase RlmN (Q7CJM9; by sequence model)
- Yersinia pestis (strain Pestoides F): rlmN, Dual-specificity RNA methyltransferase RlmN (A4TMU0; by sequence model)
- Yersinia pestis bv. Antiqua (strain Angola): rlmN, Dual-specificity RNA methyltransferase RlmN (A9R805; by sequence model)
- Yersinia pestis bv. Antiqua (strain Antiqua): rlmN, Dual-specificity RNA methyltransferase RlmN (Q1C5I5; by sequence model)
- Yersinia pestis bv. Antiqua (strain Nepal516): rlmN, Dual-specificity RNA methyltransferase RlmN (Q1CK94; by sequence model)
- Yersinia pseudotuberculosis serotype I (strain IP32953): rlmN, Dual-specificity RNA methyltransferase RlmN (Q667Z6; by sequence model)
- Yersinia pseudotuberculosis serotype IB (strain PB1/+): rlmN, Dual-specificity RNA methyltransferase RlmN (B2K9Q3; by sequence model)
- Yersinia pseudotuberculosis serotype O:1b (strain IP 31758): rlmN, Dual-specificity RNA methyltransferase RlmN (A7FFY6; by sequence model)
- Yersinia pseudotuberculosis serotype O:3 (strain YPIII): rlmN, Dual-specificity RNA methyltransferase RlmN (B1JS02; by sequence model)
- Zymomonas mobilis subsp. mobilis (strain ATCC 31821 / ZM4 / CP4): rlmN, Dual-specificity RNA methyltransferase RlmN (Q5NNQ4; by sequence model)

Literature: PMID:21368151, PMID:20184321, PMID:21415317, PMID:22891362, PMID:23088750, PMID:24806349, PMID:18025251, PMID:21527678, PMID:21916495
